Viridiplantae: enzymatic reactions outside pathways, EC 1.14 (part 3 of 3)

Source: PlantCyc

Reactions (part 3 of 3):
- a (2R,3S,4S)-leucoanthocyanidin + 2-oxoglutarate + dioxygen + H+ => an anthocyanidin with a 3-hydroxy group + succinate + CO2 + 2 H2O (EC 1.14.11.19; RXN-17677)
   enzyme: anthocyanidin synthase [Camellia sinensis], encoded by ANS; evidence: PMID 16494872, 19380395, 22226811, 15464723, 24632491. Note: Leucoanthocyanidins, produced by the flavonoid pathway, are converted into catechins such as (-)-epigallocatechin and (-)-epicatechin by sequential action of EC 1.14.11.19, anthocyanidin synthase (anthocyanidin synthase, ANS) and EC 1.17.1.3, leucoanthocyanidin reductase. ANS hydroxylates the C3 carbon of its substrates, followed by a trans diaxial elimination, forming a C2,C3 enol, which loses a second water molecule to form anthocyanidins. When assayed in vivo, non-enzymatic C-4 epimerization of the substrate results in formation of a mixture of (+)-taxifolin and (+)-epitaxifolin. The enzyme can also oxidize the formed (+)-taxifolin to quercetin (cf. EC 1.14.11.23, flavonol synthase) [PMID 11796114]. ANS has also been reported to catalyze the enzymatic dimerization of catechin monomers. Using differential display mediated cloning, a cDNA fragment with strong similarity to the reported ANS genes was isolated from Camellia sinensis. Sequence information from that fragment was used to design primers for RACE to clone the full length cDNA. As expected, the gene contains a 2-oxoglutarate-Fe(II) oxygenase superfamily domain. The gene exhibited down-regulation in response to drought stress and exposure to abscisic acid. ANS holds a critical position to regulate the metabolic flux for the formations of anthocyanins and proanthocyanidins. A study looking at transcription regulation has shown that expression of the ANS gene was reduced by a dark treatment, along with a reduction in catechin accumulation.
   enzyme: (2R,3S,4S)-leucoanthocyanidin dioxygenase [Arabidopsis thaliana], encoded by AT4G22880; evidence: PMID 9112784. Note: Cloned and characterized in (cloning based on EST YAY780).
- gibberellin A15 (closed lactone form) + dioxygen + 2-oxoglutarate => gibberellin A37 (closed lactone form) + succinate + CO2 (EC 1.14.11; RXN-7680)
   enzyme: gibberellin 3-oxidase [Arabidopsis thaliana], encoded by GA3ox1 (AT1G15550); evidence: PMID 2236013, 9625708. Note: The GA4 gene was isolated from floral apices of the ga1-2 mutant of Arabidopsis thaliana L. Heynh. This gene was shown to encode a gibberellin 3β-hydroxylase (GA3OX). The recombinant GA 3β-oxidase was expressed in E. coli, the bacterial cell lysates of which was used to assess the conversion efficiency of the protein towards a number of radiolabeled gibberellins (GAs). Of the various GAs tested GA9 was the preferred substrate, which is consistent with the predominance of non-13-hydroxylated GAs in Arabidopsis. GA3OX was also shown to efficiently convert GA20 and to a lesser extent GA15, GA24 and GA44. Interestingly, the closed lactone form of GA15 was hydroxylated almost as efficiently as GA20 (see reaction gibberellin A15 (closed lactone form) + dioxygen + 2-oxoglutarate => gibberellin A37 (closed lactone form) + succinate + CO2), while the open lactone was a poor substrate. In general, C19-GAs are much better substrates for GA3OX than C19-GAs.
- 11-oxo-β-amyrin + 3 reduced [NADPH-hemoprotein reductase] + 3 dioxygen => glycyrrhetinate + 3 oxidized [NADPH-hemoprotein reductase] + 4 H2O + H+ (EC 1.14.14.115; RXN-13506)
   enzyme: 11-oxo-beta-amyrin 30-oxidase [Solanum tuberosum], encoded by Soltu.DM.07G021190, Soltu.DM.10G006260, Soltu.DM.09G025380, Soltu.DM.09G025390, Soltu.DM.07G021390, Soltu.DM.07G021510, Soltu.DM.07G017520, Soltu.DM.07G017400, Soltu.DM.07G021450, Soltu.DM.07G014190, Soltu.DM.07G021330, Soltu.DM.05G001210, Soltu.DM.10G006250, Soltu.DM.07G023640, Soltu.DM.09G025360, Soltu.DM.07G023650, Soltu.DM.07G021500, Soltu.DM.07G023620, Soltu.DM.07G021430, Soltu.DM.07G012440
- (22S)-22-hydroxycampesterol + a reduced [NADPH-hemoprotein reductase] + dioxygen => (22R,23R)-22,23-dihydroxycampesterol + an oxidized [NADPH-hemoprotein reductase] + H2O (EC 1.14.14.147; RXN-11529)
   enzyme: (22S)-22-hydroxy-campesterol C-23 hydroxylase [Arabidopsis thaliana], encoded by CYP90D1 (AT3G13730); evidence: PMID 17138693. Note: CYP90C1 and CYP90D1 were found to be brassinosteroid (BR) C-23 hydroxylases involved in BR biosynthesis. They are functional redundant. Double mutants displayed the characteristic BR-deficient dwarf phenotype which was not seen in neither of the single mutants. CYP90C1 and CYP90D1 were expressed in insect cells, respectively. The recombinant proteins in the microsomal fractions were assayed for substrate specificities and enzyme activities. CYP90C1 and 90D1 exhibited similar enzyme kinetics in the in vitro assays. Both enzymes had much higher activities with substrates 3-epi-6-deoxocathasterone, (22S,24R)-22-hydroxy-5alpha-ergostan-3-one, and (22S,24R)-22-hydroxyergost-4-en-3-one. On the other hand, (22S)-22-hydroxycampesterol and 6-deoxocathasterone were poor substrates. Between the two enzymes, CYP90D1 had lower substrate Kms and higher enzyme efficiencies as measured by Kcat/Km.
   enzyme: (22S)-22-hydroxy-campesterol C-23 hydroxylase [Arabidopsis thaliana], encoded by CYP90C1 (AT4G36380); evidence: PMID 17138693, 15703058. Note: Two Arabidopsis mutant lines (null alleles) rot3-1 and rot3-4 could only be rescued by exogenous application of castasterone or brassinolide. Moreover, these lines accumulate two brassinolide intermediates: typhasterol and 6-deoxotyphasterol. It was therefore postulated that the product of this gene is likely to be involved in the conversion of TY to CS and 6-deoxo-TY to 6-deoxo-CS. CYP90C1 and CYP90D1 were later found to be brassinosteroid (BR) C-23 hydroxylases involved in BR biosynthesis. They are functional redundant. Double mutants displayed the characteristic BR-deficient dwarf phenotype which was not seen in neither of the single mutants. CYP90C1 and CYP90D1 were expressed in insect cells, respectively. The recombinant proteins in the microsomal fractions were assayed for substrate specificities and enzyme activities. CYP90C1 and 90D1 exhibited similar enzyme kinetics in the in vitro assays. Both enzymes had much higher activities with substrates 3-epi-6-deoxocathasterone, (22S,24R)-22-hydroxy-5alpha-ergostan-3-one, and (22S,24R)-22-hydroxyergost-4-en-3-one. On the other hand, (22S)-22-hydroxycampesterol and 6-deoxocathasterone were poor substrates. Between the two enzymes, CYP90D1 had lower substrate Kms and higher enzyme efficiencies as measured by Kcat/Km.
- (2R)-naringenin + 2-oxoglutarate + dioxygen => (-)-dihydrokaempferol + succinate + CO2 (EC 1.14.20.6; RXN-14981)
   enzyme: (3R)-naringenin 3-dioxygenase [Citrus unshiu], encoded by FLS; evidence: PMID 12180990, 12620339. Note: The cDNA encoding a bifunctional flavonol synthase/flavanone 3-dioxygenase (FLS) in Citrus unshiu was identified, cloned and recombinantly expressed in E. coli. The recombinant expressed protein was biochemically characterized and shown to belong to the 2-oxoglutarate-dependent dioxygenases (2-ODD). Two amino acid residues (Gly68, Gly261), probably involved in the correct folding of the protein, are highly conserved in all 2-ODD's and shown to be irreplaceable for enzyme activity in the Citrus FLS by site-directed mutagenesis. The recombinant protein acting as flavonol synthase (FLS) was able to catalyze the desaturation of both (+)-dihydrokaempferol and (+)-taxifolin to yield kaempferol and quercetin, respectively. In addition, FLS was shown to have a second enzymatic activity of flavanone 3-dioxygenase and was able to carry out the catalysis of the flavanones (2S)-naringenin and its unusual isomer (2R)-naringenin to form (+)-dihydrokaempferol and (-)-dihydrokaempferol, respectively.
- L-tyrosine + dioxygen + a reduced [NADPH-hemoprotein reductase] => (E)-(4-hydroxyphenyl)acetaldehyde oxime + an oxidized [NADPH-hemoprotein reductase] + CO2 + H2O (EC 1.14.14.36; RXN-13187)
   enzyme: tyrosine N-monooxygenase [Sorghum bicolor], encoded by CYP79A1 (Sobic.001G012300); evidence: PMID 16668136, 7937883, 7876084, 7487064, 10049494. Note: Cytochrome P-450TYR is a bifunctional membrane-bound N-monooxygenase that catalyzes the conversion of L-tyrosine to (E)-(4-hydroxyphenyl)acetaldehyde oxime during dhurrin biosynthesis. The enzyme from sorghum was first reported in 1991, and was subsequently isolated from microsomes prepared from etiolated seedlings using ion-exchange (DEAE-Sepharose) and dye (Cibacron blue and reactive red 120) column chromatography. The N-terminal amino acid sequence of the purified protein was determined. Reconstitution of the enzyme activity in lipid micelles containing cytochrome P-450TYR and NADPH-cytochrome P-450 oxidoreductase demonstrated that the enzyme catalyzes the conversion of L-tyrosine to (E)-(4-hydroxyphenyl)acetaldehyde oxime, and that this conversion involves two N-hydroxylation reactions, and the product of the second reaction was identified as N,N-dihydroxy-L-tyrosine. It was also found that the enzyme produces mostly the (E) enantiomer of the oxime. A full-length cDNA clone encoding the enzyme was subsequently isolated and the full sequence was determined. The enzyme is highly specific for tyrosine. The electron donor is EC 1.6.2.4, with a clear preference for NADPH over NADH.
- gibberellin A12-aldehyde + dioxygen + a reduced [NADPH-hemoprotein reductase] => gibberellin A14-aldehyde + H2O + an oxidized [NADPH-hemoprotein reductase] (EC 1.14.14; RXN-6545)
   enzyme: gibberellin A12-aldehyde-oxidase [Cucurbita maxima], encoded by GA3ox1; evidence: PMID 9286114. Note: The gibberellin 2β,3β-hydroxylase (GA 2,3-OX) was first partially purified from the endosperm of Curcubita maxima. It was first demonstrated to allow the 3 -hydroxylation of GA15 into GA37, and was characterized as a 2-oxoglutarate-dependent GA 3 -hydroxylase, the activity of which was enhanced by the addition of ascorbate, Fe2+, DTT and catalase. Later, the gene encoding this protein was isolated from the endosperm of the same plant. This gene was expressed in E. coli. The recombinant gibberellin 3β-hydroxylase (GA3OX) present in the bacterial cell lysate was shown to have the 3β-hydroxylase activity previously reported with the native protein, but to also catalyze 2β-hydroxylations of GAs. Accordingly, the enzyme was renamed gibberellin 2 3 -hydroxylase. The bacterial cell lysate containing GA 2 3 -OX was used to assess the conversion efficiency of the protein towards a number of radiolabeled gibberellins (GAs). Of the various GAs tested GA15, GA24, GA25 and GA17 were found to be the best substrates for 3β-hydroxylation (GA12-aldehyde, GA12, GA9 and GA20 were also hydroxylated albeit less efficiently). Moreover, GA25, GA13, GA28 and GA4 (poorly) were 2β-hydroxylated. This demonstrates that Curcubita maxima gibberellin 2 3 -hydroxylase has a very broad susbtrate specificity. The recombinant enzyme, however, prefers substrates containing C20-alcohol, aldehyde or carboxylic acid groups, such as GA15, GA24, GA25, respectively. It catalyzes, at lower efficiency, the hydroxylation at position 2β of those GA precursors containing a C20-carboxylic acid group (GA25, GA13 and GA17). All other substrates, including C19 GAs, were only hydroxylated at the 3β position.
- fraxetin + a reduced [NADPH-hemoprotein reductase] + dioxygen => sideretin (reduced form) + an oxidized [NADPH-hemoprotein reductase] + H2O (EC 1.14.14.164; RXN-20026)
   enzyme: fraxetin 5-monooxygenase [Arabidopsis thaliana], encoded by AT4G31940; evidence: PMID 18291319, 29581584. Note: CYP82C4 was first described as a cytochrmoe P-450 that hydroxylates the furanocoumarin xanthotoxin at the 5 position. The activity was initially detected by screening 91 Arabidopsis seedlings overexpressing individual P450 enzymes against a panel of 50 compounds. To verify the activity, the gene was cloned and expressed in yeast. A related enzyme, encoded by the CYP82C2 gene, also catalyzed the same activity. The product, 5-hydroxyxanthotoxin, is glycosylated in plants at the newly introduced hydroxyl group. The enzyme was later shown to be involved in the production of fraxetin and sideretin, plant siderophores produced from scopoletin. CYP82C4 was a strong candidate for the enzyme catalyzing the hydroxylation of fraxetin because its expression is upregulated by iron deficiency. Mutation of the gene resulted in disappearance of sideretin and accumulation of fraxetin. The gene was expressed in yeast, and incubation of the microsomal fraction with fraxetin and NADPH resulted in production of sideretin (reduced form).
- an isoflavone + a reduced [NADPH-hemoprotein reductase] + H+ + dioxygen => a 2'-hydroxyisoflavone + an oxidized [NADPH-hemoprotein reductase] + H2O (EC 1.14.14.90; RXN-11846)
   enzyme: isoflavone 2'-hydroxylase [Zea mays], gene not recorded (protein Zm00001d034097_P001)
- luteolin + NADPH + dioxygen + H+ => 8-hydroxy-luteolin + NADP+ + H2O (EC 1.14.99; RXN-15524)
   enzyme: luteolin 8-O-hydroxylase [Glebionis segetum], gene not recorded (protein flavonoid 8-O-hydroxylase); inhibited by tetcyclacis, p-hydroxymercuribenzoate, ketoconazole; evidence: PMID 16678869. Note: The enzymatic activity of a flavonoid 8-O-hydroxylase was identified in the microsomal fraction of petals from Chrysanthemum segetum. The enzyme preferred quercetin but also accepted with high specificity luteolin whereas other flavonoids such as flavones, dihydroflavonols and glucosylated flavonols were not hydroxylated at the C-8 position. The catalytic formation of gossypetin and 8-hydroxy-luteolin was highest in closed and just opening buds but still remained high in open flowers. Although the enzyme was microsomal and worked best with NADPH and oxygen it appears not to be one of the typical Cytochrome P450 dependent monooxygenases as the reversion of blue light after CO inhibition was insufficient and Cytochrome P450 reductase specific antibodies did not inhibit the enzyme. The addition of FAD improved the performance of the enzyme considerably and appears to be a required cofactor.
- 7-deoxyloganin + dioxygen + a reduced [NADPH-hemoprotein reductase] => loganin + H2O + an oxidized [NADPH-hemoprotein reductase] (EC 1.14.14.85; 1.14.13.74-RXN)
   enzyme: deoxyloganin 7-hydroxylase [Catharanthus roseus], gene not recorded; evidence: PMID 11135113. Note: Deoxyloganin 7-hydroxylase activity was detected in the microsomal fraction of Catharanthus roseus cell culture. The protein has not been purified, and no further information is available.
- epi-cholestanol + dioxygen + a reduced [NADPH-hemoprotein reductase] => (22S)-22-hydroxycholestanol + H2O + an oxidized [NADPH-hemoprotein reductase] (EC 1.14.14.178; RXN-7878)
   enzyme: steroid 22α-hydroxylase [Arabidopsis thaliana], encoded by CYP90B1 (AT3G50660); evidence: PMID 16460510, 11489171, 11319239, 12350224. Note: In Arabidopsis DWF4 encodes a cytochrome P450 monooxygenases described as a steroid 22α hydroxylase. The phenotype of Arabidopsis dwf4 mutant plants, shown to accumulate 22α-hydroxylated precursors, is rescued by feeding of 22α-hydroxylated brassinosteroids to the mutant plants. Similarly, the ectopic overexpression of the DWF4 cDNA increases the levels of 22α-hydroxylated brassinosteroids. Brassinazole, a triazole-type brassinosteroid biosynthesis inhibitor inducing dwarfism in various plant species, was shown to inhibit hydroxylation of brassinosteroids at position C-22 by binding the DWF4 protein. Key notes on the enzyme: Addition of brassinazole to the E.coli-expressed recombinant DWF4 protein induced a type II absorbance shift of the heme Soret band from 416 to 421 nm, indicating that the triazole group of brassinazole directly coordinates with the heme iron of DWF4. The dissociation constant Kd for brassinazole is 1.05 μM. Similarly, the triazole-type fungicide triadimefon was shown to induce a brassinosteroid-deficient phenotype and to bind the DWF4 protein (Kd=2.5 μM). In both experiments, the recombinant DWF4 proteins was unable to catalyze the conversion of campesterol to its hydroxylated form. The lack of electron-transport system (NADPH-cytochrome P450 reductase, cytochrome b5, NADH- cytochrome b5 reductase) in E.coli was postulated to be the cause of this observation [PMID 12350224, 11319239]. In a recent report, however, the gene was reported to have been expressed in E. coli from which it was partially purified. The recombinant protein was able to catalyze the hydroxylation of a variety of C27, C28 and C29 sterols: cholesterol (C27) was the best substrate, followed by campesterol (C28), while sitosterol (C29) was a poor substrate.
- taxa-4(20),11-dien-5-α-yl acetate + dioxygen + a reduced [NADPH-hemoprotein reductase] => 10β-hydroxytaxa-4(20),11-dien-5α-yl acetate + H2O + an oxidized [NADPH-hemoprotein reductase] (EC 1.14.14.105; 1.14.13.76-RXN)
   enzyme: taxane 10β-hydroxylase [Taxus cuspidata], encoded by taxane 10β-hydroxylase; evidence: PMID 11171980. Note: A cDNA clone was isolated from cultured yew cells. The CDNA was recombinantly expressed in yeast. The molecular mas of the protein was determined at 56.6 kDa. The protein was shown to catalyze the conversion of taxadienyl acetate to 10β-hydroxy derivative.
- pheophorbide a + dioxygen + 2 reduced ferredoxin [iron-sulfur] cluster + 2 H+ => red chlorophyll catabolite + 2 oxidized ferredoxin [iron-sulfur] cluster (EC 1.14.15.17; RXN-7740)
   enzyme: pheophorbide a oxygenase [Arabidopsis thaliana], encoded by PAO (AT3G44880); located in chloroplast membrane; evidence: PMID 16113212, 14657372, 14701922, 12223835. Note: The Arabidopsis thaliana PAO gene was expressed in E. coli. When crude extracts containing the recombinant PAO enzyme were assayed in the presence of the Arabidopsis red chlorophyll catabolite reductase, pheophorbide a was converted to the primary fluorescent catabolite pFCC-1 with an apparent Km of 6.0 μM. PAO was therefore shown to encode a protein with red chlorophyll catabolite (RCC) reductase activity. This protein is a nonheme iron-containing monooxygenase which catalyzes the reduction of pheophorbide a to form red chlorophyll catabolite (RCC). This step depends on the presence of reduced ferredoxin (Fd) which is generated either by NADPH through the pentose phosphate cycle or by the action of photosystem I. Pheophorbide b was said not to be a substrate for the enzyme (data not shown). Mutant plants deficient in PAO (pao1) accumulate pheophorbide a in a time-dependent manner.
- (S)-β-macrocarpene + a reduced [NADPH-hemoprotein reductase] + dioxygen => zealexin A1 + an oxidized [NADPH-hemoprotein reductase] + H2O + H+ (EC 1.14.14.160; RXN-19639)
   enzyme: zealexin A1 synthase [Zea mays], encoded by CYP71Z18 (100273457); evidence: PMID 26471326, 29475898. Note: Microarray analysis of the maize transcriptional response to infection with the fungal pathogens Ustilago maydis and Fusarium graminearum has identified the CYP71Z18 gene as a candidate for participation in zealexin biosynthesis. The gene is induced under these conditions, and is homologous to the CYP71Z6 and CYP71Z7 that act in rice (di)terpenoid phytoalexin biosynthesis. In order to study the protein, the gene was cloned, with the N-terminal transmembrane helix sequence replaced with a leader peptide, and co-expressed with the CPR gene, encoding cytochrome P450 reductase, in a strain of Escherichia coli that also produced (S)-β-macrocarpene. Extracts of the resulting culture contained three major oxidation products, which were identified as an alcohol, aldehyde, and carboxylate modifications, respectively. Thus, CYP71Z18 sequentially oxidizes (S)-β-macrocarpene via alcohol and aldehyde intermediates to form zealexin A1. CYP71Z16 (dolabradiene monooxygenase) and CYP71Z18 were shown to be able to catalyze the activities of each other to some extent.
   enzyme: Dolabradiene monooxygenase, encoded by Zm00001eb222680
- isofucosterol + dioxygen + a reduced [NADPH-hemoprotein reductase] => (22S)-22-hydroxy-isofucosterol + H2O + an oxidized [NADPH-hemoprotein reductase] (EC 1.14.14.178; RXN-7877)
   enzyme: isofucosterol hydroxylase [Arabidopsis thaliana], encoded by CYP90B1 (AT3G50660); evidence: PMID 16460510, 11489171, 11319239, 12350224. Note: In Arabidopsis DWF4 encodes a cytochrome P450 monooxygenases described as a steroid 22α hydroxylase. The phenotype of Arabidopsis dwf4 mutant plants, shown to accumulate 22α-hydroxylated precursors, is rescued by feeding of 22α-hydroxylated brassinosteroids to the mutant plants. Similarly, the ectopic overexpression of the DWF4 cDNA increases the levels of 22α-hydroxylated brassinosteroids. Brassinazole, a triazole-type brassinosteroid biosynthesis inhibitor inducing dwarfism in various plant species, was shown to inhibit hydroxylation of brassinosteroids at position C-22 by binding the DWF4 protein. Key notes on the enzyme: Addition of brassinazole to the E.coli-expressed recombinant DWF4 protein induced a type II absorbance shift of the heme Soret band from 416 to 421 nm, indicating that the triazole group of brassinazole directly coordinates with the heme iron of DWF4. The dissociation constant Kd for brassinazole is 1.05 μM. Similarly, the triazole-type fungicide triadimefon was shown to induce a brassinosteroid-deficient phenotype and to bind the DWF4 protein (Kd=2.5 μM). In both experiments, the recombinant DWF4 proteins was unable to catalyze the conversion of campesterol to its hydroxylated form. The lack of electron-transport system (NADPH-cytochrome P450 reductase, cytochrome b5, NADH- cytochrome b5 reductase) in E.coli was postulated to be the cause of this observation [PMID 12350224, 11319239]. In a recent report, however, the gene was reported to have been expressed in E. coli from which it was partially purified. The recombinant protein was able to catalyze the hydroxylation of a variety of C27, C28 and C29 sterols: cholesterol (C27) was the best substrate, followed by campesterol (C28), while sitosterol (C29) was a poor substrate.
- L-valine + dioxygen + a reduced [NADPH-hemoprotein reductase] => (E)-2-methylpropanal-oxime + an oxidized [NADPH-hemoprotein reductase] + CO2 + H2O (EC 1.14.14.38; 1.14.13.118-RXN)
   enzyme: valine N-monooxygenase [Lotus japonicus], encoded by Lj3g0005779, Lj6g0025835, Lj6g0009500, LjContig00254g0009906, Lj2g0021084, Lj6g0027902, Lj6g0027183, Lj3g0015512, Lj3g0012762, Lj3g0006457
   enzyme: valine N-monooxygenase [Lotus japonicus], encoded by CYP79D4; evidence: PMID 15122013. Note: CYP79D3 and CYP79D4 catalyze the conversion of L-valine and L-isoleucine to the corresponding oximes, the first committed step in linamarin and lotaustralin biosynthesis in Lotus japonicus. Both enzymes have a higher activity towards L-isoleucine than L-valine. The catalytic efficiency (Kcat/Km) is 6-fold higher with L-isoleucine than with L-valine. This correlates well with the higher content of isoleucine-derived lotaustralin in Lotus janonicus. None of the enzymes metabolize L-tyrosine, L-phenylalanine, L-leucine, L-tryptophan, L-methionine, or L-proline. The CYP79D4 transcripts are exclusively detected in roots. However Lotus japonicus roots do not accumulate detectable cyanogenic glucosides. This reflects the low level transcription of CYP79D4 or low level valine and isoleucine in the roots.
   enzyme: valine N-monooxygenase [Lotus japonicus], encoded by CYP79D3; evidence: PMID 15122013. Note: CYP79D3 and CYP79D4 catalyze the conversion of L-valine and L-isoleucine to the corresponding oximes, the first committed step in linamarin and lotaustralin biosynthesis in Lotus japonicus. Both enzymes have a higher activity towards L-isoleucine than L-valine. The catalytic efficiency (Kcat/Km) is 6-fold higher with L-isoleucine than with L-valine. This correlates well with the higher content of isoleucine-derived lotaustralin in Lotus janonicus. None of the enzymes metabolize L-tyrosine, L-phenylalanine, L-leucine, L-tryptophan, L-methionine, or L-proline. The CYP79D3 transcripts are highest in the apical leaves which correlates well with the CYP79D3 activity and thus indicates that the activity of CYP79D3 is regulated at the transcriptional level.
- benzoate + a reduced [NADPH-hemoprotein reductase] + dioxygen => salicylate + an oxidized [NADPH-hemoprotein reductase] + H2O (EC 1.14.14; RXN-11271)
   enzyme: benzoic acid 2-hydroxylase [Nicotiana tabacum], gene not recorded; inhibited by carbon monoxide; evidence: PMID 7479795. Note: Benzoic acid 2-hydroxylase (BA2H) has been partially purified. It is a soluble protein.
- gibberellin A4 + dioxygen + a reduced two electron carrier => gibberellin A7 + 2 H2O + an oxidized electron carrier (EC 1.14.19; RXN-7617)
   enzyme: GA4 desaturase [Oryza sativa], encoded by GA3ox1; evidence: PMID 11438692, 18173378. Note: GA3ox1 is a multifunctional protein involved in gibberellin metabolism in rice. It can act as a gibberellin 3β-hydroxylase (for example, by catalyzing the conversion of gibberellin A5 to gibberellin A3)), as a 2,3-desaturase (by catalzying the transformation of gibberellin A20 to gibberellin A5), and as a gibberellin 2β-hydroxylase by catalyzing the conversion of gibberellin A1 to gibberellin A8 in vitro. It is a member of the 2-oxoglutarate-dependent dioxygenase family of proteins. GA3ox1 transcript levels are highest in unopened flowers.
